Organism: Homo sapiens

Receptors in cell-cell communication lists:
- ???: listed by Kirouac 2010

Ligand: heparin-binding EGF-like growth factor (HBEGF)